Organism: Homo sapiens
Location: Nucleus; Cytoplasm
General function: Involved in binding
Specific function: Functions in nuclear protein import as an adapter protein for nuclear receptor KPNB1. Binds specifically and directly to substrates containing either a simple or bipartite NLS motif. Docking of the importin/substrate complex to the nuclear pore complex (NPC) is mediated by KPNB1 through binding to nucleoporin FxFG repeats and the complex is subsequently translocated through the pore by an energy requiring, Ran- dependent mechanism. At the nucleoplasmic side of the NPC, Ran binds to importin-beta and the three components separate and importin-alpha and -beta are re-exported from the nucleus to the cytoplasm where GTP hydrolysis releases Ran from importin. The directionality of nuclear import is thought to be conferred by an asymmetric distribution of the GTP- and GDP-bound forms of Ran between the cytoplasm and nucleus. In vitro, mediates the nuclear import of human cytomegalovirus UL84 by recognizing a non- classical NLS
Domains: Arm (PF00514), IBB (PF01749)

## Associated metabolites
Guanosine triphosphate

## Gene Ontology
Component: nuclear part; intracellular organelle part; organelle part; nucleus; intracellular membrane-bounded organelle; membrane-bounded organelle; organelle; cytoplasm; intracellular part; cell part; nuclear pore
Function: binding; protein transporter activity; substrate-specific transporter activity; transporter activity
Process: protein targeting; protein import into nucleus; intracellular protein transport; protein transport; transport; establishment of localization

## References
PMID 15489334, PMID 16641997, PMID 7831767, PMID 8052633, PMID 7892216, PMID 8692858, PMID 7604027, PMID 9463369, PMID 12610148, PMID 16698996, PMID 19118899

Protein: Importin subunit alpha-1 (gene KPNA1, UniProt P52294, HMDBP08456, locus 3q21); also called Karyopherin subunit alpha-1, NPI-1, Nucleoprotein interactor 1, RAG cohort protein 2, SRP1-beta